# Atp5g2, ATP synthase, H+ transporting, mitochondrial F0 complex, subunit C2 (subunit 9) (Mus musculus)

Lipid-related gene in the LIPID MAPS Proteome Database (LMP000342). Gene ID 67942. UniProt P56383.

Synonyms: 1810041M08Rik
Alternate names: ATP synthase F(0) complex subunit C2, mitochondrial; ATPase protein 9; ATPase subunit c; ATP synthase proteolipid P2; ATP synthase lipid-binding protein, mitochondrial; ATP synthase, H+ transporting, mitochondrial F0 complex, subunit c (subunit 9), isoform 2
Map Location: 15 F3 15
Disease: Note=This protein is the major protein stored in the storage bodies of animals or humans affected with ceroid lipofuscinosis (Batten disease).
Function: Mitochondrial membrane ATP synthase (F(1)F(0) ATP synthase or Complex V) produces ATP from ADP in the presence of a proton gradient across the membrane which is generated by electron transport complexes of the respiratory chain. F-type ATPases consist of two structural domains, F(1) - containing the extramembraneous catalytic core and F(0) - containing the membrane proton channel, linked together by a central stalk and a peripheral stalk. During catalysis, ATP synthesis in the catalytic domain of F(1) is coupled via a rotary mechanism of the central stalk subunits to proton translocation. Part of the complex F(0) domain. A homomeric c-ring of probably 10 subunits is part of the complex rotary element.
Similarity: Belongs to the ATPase C chain family. {ECO:0000305}.
Subcellular Location: Mitochondrion membrane; Multi-pass membrane protein.
Subunit: F-type ATPases have 2 components, CF(1) - the catalytic core - and CF(0) - the membrane proton channel. CF(1) has five subunits: alpha(3), beta(3), gamma(1), delta(1), epsilon(1). CF(0) has three main subunits: a, b and c.
KEGG pathways: Alzheimer's disease; Huntington's disease; Parkinson's disease
GO function: hydrogen ion transmembrane transporter activity (IEA); lipid binding (IEA)
GO process: ATP hydrolysis coupled proton transport (IEA); ATP synthesis coupled proton transport (IEA)
GO component: integral component of membrane (IEA); mitochondrion (IEA); proton-transporting ATP synthase complex, coupling factor F(o) (IEA)
Domains: ATPase, F0 complex, subunit C; ATPase, F0 complex, subunit C, DCCD-binding site; V-ATPase proteolipid subunit C-like domain